Pathway: acetyl-CoA biosynthesis
Organism: Acetobacter aceti

Class: Metabolic intermediate biosynthesis

Member: Succinyl-CoA:acetate CoA-transferase, UniProt B3EY95, EC 2.8.3.18
  succinyl-CoA + acetate = succinate + acetyl-CoA [RHEA:35711] PMID:18502856, PMID:23030530
  Regulation: Subject to competitive inhibition by coenzyme A (CoA).
  Function: Utilizes succinyl-CoA to convert toxic acetate to acetyl-CoA and succinate. Required for growth on acetic acid and for resistance to high levels of acetic acid. Also has low activity with acetoacetate as substrate.
  Evidence for the pathway: experimental (PMID:18502856)
